EC 5.1.3.27: dTDP-4-dehydro-6-deoxy-D-glucose 3-epimerase

Reaction catalysed:
- dTDP-4-dehydro-6-deoxy-alpha-D-glucose = dTDP-4-dehydro-6-deoxy-alpha-D-allose
Other names: dTDP-4-keto-6-deoxy-D-glucose 3-epimerase; dTDP-4-keto-6-deoxyglucose 3-epimerase; dTDP-deoxyglucose 3-epimerase
Comments:
- The enzyme is involved in the biosynthetic pathway of dTDP-6-deoxy-alpha-D-allose, which is converted to mycinose after attachment og the aglycones of several macrolide antibiotics, including tylosin, chalcomycin, dihydrochalcomycin, and mycinamicin II.
Class: Isomerases (EC 5.-.-.-) > Racemases and epimerases (EC 5.1.-.-) > Acting on carbohydrates and derivatives (EC 5.1.3.-)
Rhea reactions: dTDP-4-dehydro-6-deoxy-alpha-D-glucose = dTDP-4-dehydro-6-deoxy-alpha-D-allose (RHEA:36971)
Pathways recorded on its proteins:
- Antibiotic biosynthesis (2)

Swiss-Prot proteins (2 in 2 organisms):
- Streptomyces bikiniensis: chmJ (Q5SFD1)
- Streptomyces sp: gerF (Q331R1)
